Automatic matches of the figure's words to Homo sapiens gene names (unchecked): LDHA, PDC, ACLY, FASN, GRB2, PDK1

Caption: Effect of tyrosine phosphorylation of PDHK1 and PKM2 on the fates of pyruvate and acetyl-CoA in normal and cancer cells (modified according to []). (Blue frame) In normal cells, acetyl-CoA is formed in by glycolytic pathway and fatty acid oxidation (FAO). Phosphoenolpyruvate (PEP) generated during glycolysis is converted into pyruvate by the highly active tetrameric isoform M2 of pyruvate kinase (PKM2). Pyruvate enters the mitochondria and is transformed into acetyl-CoA by dehydrogenase complex (PDC) as a result of irreversible oxidative decarboxylation. Then, acetyl-CoA is primarily oxidized to produce CO2 and generate NADH and FADH2 in the tricarboxylic acid (TCA) cycle. Reduced nucleotides are the fuel of the mitochondrial electron transport chain (ETC) that is used to create cellular energy in the form of ATP. A small fraction of acetyl-CoA is used to synthesize FA and cholesterol. (Red frame) Oncogenic tyrosine kinases (BCR-ABL, JAK2) highly expressed in cancer cells perform tyrosine phosphorylation of pyruvate dehydrogenase kinase 1 (PDHK1). PDHK1 phosphorylates pyruvate dehydrogenase alpha 1 (PDHA1), which is a subunit of the PDC. The result of PDHA1 phosphorylation is the inhibition of the conversion of pyruvate to acetyl-CoA and an increase in lactate production. Additionally, oncogenic tyrosine kinases phosphorylate PKM2, which causes a reduction of its activity as a result of the conversion of the tetrameric form to the dimeric form. The result of these tyrosine phosphorylation events is the suppression of mitochondrial pyruvate metabolism. Therefore, cancer cells promote the utilization of TCA intermediates derived from glutamine metabolism (α-ketoglutarate, α-KG) to provide citrate for fatty acids biosynthesis. Additional source of acetyl-CoA is the enhanced FAO. (Green frame) Activation of a growth factor receptor involves its dimerization and autophosphorylation of key tyrosine residues and leads to the activation of downstream signaling cascades, including the Ras/Raf/MEK pathway, which promotes cell proliferation. Oncogenic tyrosine kinases overexpressed in cancer cells also stimulate PI3K/Akt pathway, resulting in inhibition of apoptosis. Oncogenic tyrosine kinases, also phosphorylate enzymes (PKM2, PDHK1), engaged in pyruvate and acetyl-CoA metabolism. Abbreviations: ATP-citrate lyase (ACLY), B-cell lymphoma 2 (Bcl2), cholesteryl ester (CE), fatty acid (FA), fatty acid synthase (FASN), growth factor receptor-bound protein 2 (Grb2), lactate dehydrogenase (LDHA), malic enzyme (ME), mitogen activated protein kinase (MEK), monounsaturated fatty acid (MUFA), phosphatidylinositol 3-kinase (PI3K), phosphoglycerate mutase (PGAM1), 3-Phosphoinositide-dependent kinase 1 (PDK1), polyunsaturated fatty acid (PUFA), protein kinase B (Akt), receptor tyrosine kinase (RTK), Src homology 2 domain-containing (SHC), son of sevenless (SOS).
Paper: Aberrant Protein Phosphorylation in Cancer by Using Raman Biomarkers. Halina Abramczyk, et al. Cancers (Basel). 2019 Dec;11(12):2017. PMC6966530, Figure 11
Pathway figure: Effect of tyrosine phosphorylation of PDHK1 and PKM2 on the fates of pyruvate and acetyl-CoA in normal and cancer cells (modified according to )
